Ksr1-Mek-Braf complex, EGF induced
Mus musculus, CORUM

The authors conclude that ternary interactions between KSR1, MEK, and B-Raf facilitate signal transmission from B-Raf to MEK. Since the authors did not specify Mek, we used isoform Mek1.

Functions: MAPK cascade
Cell line: MEF cells
Purification: anti tag coimmunoprecipitation
Reference: PMID 19541618

Subunits (3):
- Braf (B-Raf proto-oncogene, serine/threonine kinase): Serine/threonine-protein kinase B-raf
- Ksr1 (kinase suppressor of ras 1): Kinase suppressor of Ras 1
- Map2k1 (mitogen-activated protein kinase kinase 1): Dual specificity mitogen-activated protein kinase kinase 1
